Organism: Homo sapiens
Modification: phosphorylation

Substrates and sites (the sources may list a subunit or partner of the modifying enzyme):
- [this protein]: Thr312 [HPRD, KEA, PhosphoSite, SIGNOR, phosphoELM; PMID 15610029]

Enzyme: MAP3K9
Protein name: Mitogen-activated protein kinase kinase kinase 9